A drug

Properties:
* Formula: C24H36O3
* Exact mass: 372.2664
* Mol weight: 372.54

Efficacy:
* Anti-emetic, Minor tranquilizer, Cannabinoid receptor agonist

Targets:
* CNR

Pathways of the targets:
* Neuroactive ligand-receptor interaction (hsa04080)

Interactions:
* Drug interaction

Class:
* Gastrointestinal agent
* DG01762  Antiemetic

The drug described above: Nabilone (USAN/INN)
KEGG drug D05099
Also called: Cesamet (TN)

Classification:
* Anatomical Therapeutic Chemical (ATC) classification > A ALIMENTARY TRACT AND METABOLISM > A04 ANTIEMETICS AND ANTINAUSEANTS > A04A ANTIEMETICS AND ANTINAUSEANTS > A04AD Other antiemetics > A04AD11 Nabilone
* USP drug classification > Antiemetics > Emetogenic Therapy Adjuncts > Nabilone
* Drug groups > Gastrointestinal agent > DG01762  Antiemetic
* Target-based classification of drugs > G Protein-coupled receptors > Rhodopsin family > Cannabinoid > CNR

Comment:
* Cannabinol derivative
* ATC code: A04AD11
* Product: D05099<US>

Cross-references:
* CAS: 51022-71-0
* PubChem: 47206824
* LigandBox: D05099
